Gimap6: innate immunity interactions
Curated in InnateDB. Organism: Mus musculus.

- Gimap6 interacts with Irf8 (physical association; Gimap6 dna). chromatin immunoprecipitation array, macrophage, ascites, PMID 21731497